PRM5 (SGD:S000001379)
GO-CAM causal activity model. Organism: Saccharomyces cerevisiae S288C.

Annotated activities:
- PRM5 has no recorded molecular function [no data found: GO_REF:0000015]
- PRM5 has no recorded biological process [no data found: GO_REF:0000015]
Other statements:
- PRM5 (located in membrane) [match to sequence model: PMID 11062271]